Biogenesis and Homeostasis of Nicotinamide Adenine Dinucleotide Cofactor
Biogenesis and Homeostasis of Nicotinamide Adenine Dinucleotide Cofactor. Andrei Osterman. EcoSal Plus. ;3(2):10.1128/ecosalplus.3.6.3.10. PMC4229845, Fig. 2

Committed metabolites (shaded circles) and functional roles (other shapes) are marked by abbreviations defined in the text and color coded to reflect the main pathways: de novo synthesis of NaMN from L-Asp (green); common pathway from NaMN to NAD(P) (red), pyridine salvage (blue), pyridine nucleoside salvage (magenta). Missing genes corresponding to functional roles implicated by substantial experimental data are shown by “?” and the corresponding transformations are sown by dashed arrows. Dashed arrows are also used to reflect undefined groups of transformations involved in NAD(P) utilization.

Candidate Homo sapiens genes, from OCR of the figure and alias matching: ADCY3, ADCY10, ADCY1, ADCY8, NADK, ADCY5, ADCY9, ADCY2, BEX3, ADCY6, ADCY7, ADCY4
